A compound

[Properties]
* Formula: C11H18N5O12P3
* Exact mass: 505.0165
* Mol weight: 505.2082

The compound described above: beta,gamma-Methylene ATP
KEGG compound C13741
Also called: AMP-PCP

[Cross-references]
* PubChem: 586330
* ChEBI: 40532
* PDB-CCD: ACP[PDBj]
* NIKKAJI: J152.173J
